iJN678: Sterol biosynthesis
Organism: Synechocystis sp. PCC 6803
6 reactions and 6 genes.

1. 1-deoxy-D-xylulose 5-phosphate synthase (DXPS), EC 2.2.1.7
   Glyceraldehyde 3-phosphate + H+ + Pyruvate → CO2 + 1-deoxy-D-xylulose 5-phosphate  (cytosol)
   Genes: sll1945

2. 1-deoxy-D-xylulose reductoisomerase (DXPRIi), EC 1.1.1.267
   1-deoxy-D-xylulose 5-phosphate + H+ + NADPH → 2-C-methyl-D-erythritol 4-phosphate + NADP+  (cytosol)
   Genes: sll0019

3. 2-C-methyl-D-erythritol 4-phosphate cytidylyltransferase (MEPCT), EC 2.7.7.60
   2-C-methyl-D-erythritol 4-phosphate + CTP + H+ → 4-(cytidine 5'-diphospho)-2-C-methyl-D-erythritol + Diphosphate  (cytosol)
   Genes: slr0951

4. Isopentenyl-diphosphate D-isomerase (IPDDI), EC 5.3.3.2
   Isopentenyl diphosphate ⇌ Dimethylallyl diphosphate  (cytosol)
   Genes: sll1556

5. Geranyltranstransferase (GRTT), EC 2.5.1.10
   Geranyl diphosphate + Isopentenyl diphosphate → Farnesyl diphosphate + Diphosphate  (cytosol)
   Genes: pys

6. Farnesyltranstransferase (FRTT), EC 2.5.1.29
   Farnesyl diphosphate + Isopentenyl diphosphate → Geranylgeranyl diphosphate + Diphosphate  (cytosol)
   Genes: crtE